MNXR207238: reaction in the MetaNetX namespace

Reaction: hydrogencarbonate [side 1] + S-Glutathionyl-Ethacrynic-Acid [side 1] + lithocholate [side 2] = hydrogencarbonate [side 2] + S-Glutathionyl-Ethacrynic-Acid [side 2] + lithocholate [side 1]
Mass and charge balanced. Transport between compartments.
Compounds:
- hydrogencarbonate (MNXM1094693; chebi:17544), CHO3, charge -1, SMILES [H]OC(=O)[O-]
- S-Glutathionyl-Ethacrynic-Acid (MNXM1372797; vmhM:HC02201), C23H25Cl2N3O9S, charge -1, SMILES C=C(CC)C(=O)C1=C(Cl)C(Cl)=C(OCC(=O)SC[C@H](N=C([O-])CCC(N)C([O])=O)C(O)=NCC(=O)O)C=C1
- lithocholate (MNXM741060; chebi:29744), C24H39O3, charge -1, SMILES C[C@H](CCC(=O)[O-])[C@H]1CC[C@H]2[C@@H]3CC[C@@H]4C[C@H](O)CC[C@]4(C)[C@H]3CC[C@]12C

The same reaction in each source database:
- VMH r2168: Bicarbonate [cytosol] + S-Glutathionyl-Ethacrynic-Acid [cytosol] + lithocholate [extracellular] => Bicarbonate [extracellular] + S-Glutathionyl-Ethacrynic-Acid [extracellular] + lithocholate [cytosol]
